Tmem192 (MGI:MGI:1920317)
Organism: Mus musculus
Type: Gene Ontology causal activity model

Annotated activities:
- Tmem192 has no recorded biological process [GO_REF:0000015]
Other statements:
- Tmem192 (located in lysosome) [PMID 28504966]